A KEGG ortholog group

## Reactions catalysed
* Quillaic acid 3-O-beta-D-galactosyl-1,2-beta-D-glucuronide + UDP-D-xylose <=> Quillaic acid 3-O-beta-D-xylosyl-1,3-(beta-D-galactosyl-1,2)-beta-D-glucuronide + UDP (R13153)

## Pathways
* Biosynthesis of various plant secondary metabolites (map00999)
* Metabolic pathways (map01100)
* Biosynthesis of secondary metabolites (map01110)

## Modules
* QS-7 biosynthesis, 2,3-epoxysqualene => QS-7 (M00971)

## Functional classification
* Glycosyltransferase reactions [br08203.html] > Xylosyltransferase reactions

The ortholog described above: quillaic acid 3-O-Gal-1,2-GlcA beta-1,3-xylosyltransferase
KEGG ortholog K26485
Symbol: UGT73CX1
EC: 2.4.2.-

## References
* Reed J et al. Elucidation of the pathway for biosynthesis of saponin adjuvants from the soapbark tree. Science 379:1252-1264 (2023) doi:10.1126/science.adf3727
